Activation, mTORC1
Key event 1300, AOP-Wiki

Level of organisation: Molecular

Part of:
- G protein-coupled estrogen receptor 1 (GPER) signal pathway in the lipid metabolism disrupting effects (AOP 401, as key event)